Curated chemical-gene interactions, Comparative Toxicogenomics Database
Organism: Rattus norvegicus

The compound results in increased expression of mRNA:
- Casp3, Hmox1, Mapk8 (PMID 34993831)
- Bax (PMID 35773501)

The compound results in increased expression of protein:
- Casp3, Gpt, Tnf (PMID 34993831)

The compound results in decreased expression of mRNA:
- Bcl2 (PMID 35773501)
- Keap1 (PMID 34993831)

The compound results in decreased expression of protein:
- Alb (PMID 34993831)

The compound results in decreased activity of protein:
- Cat (PMID 35773501)

Effects on cell and tissue processes:
- the compound affects adult walking behavior (PMID 34993831)
- the compound results in decreased cell redox homeostasis, in Brain, Cerebral Cortex, Neostriatum (PMID 35773501)
- the compound affects cholesterol metabolic process, in Serum (PMID 34993831)
- [the compound affects cholesterol metabolic process] which results in decreased abundance of Cholesterol, HDL, in Serum (PMID 34993831)
- [the compound affects cholesterol metabolic process] which results in increased abundance of Cholesterol, in Serum (PMID 34993831)
- [the compound affects cholesterol metabolic process] which results in increased abundance of Cholesterol, LDL, in Serum (PMID 34993831)
- the compound results in increased detection of oxidative stress, in Liver (PMID 34993831)
- the compound results in increased detection of oxidative stress, in Kidney (PMID 34993831)
- [the compound results in increased detection of oxidative stress] which results in decreased abundance of Glutathione, in Liver (PMID 34993831)
- [the compound results in increased detection of oxidative stress] which results in decreased abundance of Glutathione, in Kidney (PMID 34993831)
- [the compound results in increased detection of oxidative stress] which results in increased abundance of Malondialdehyde, in Liver (PMID 34993831)
- [the compound results in increased detection of oxidative stress] which results in increased abundance of Malondialdehyde, in Kidney (PMID 34993831)
- the compound affects glucose metabolic process, in Serum (PMID 34993831)
- [the compound affects glucose metabolic process] which results in increased abundance of Glucose, in Serum (PMID 34993831)
- the compound results in increased inflammatory response, in Liver (PMID 34993831)
- the compound results in increased inflammatory response, in Kidney (PMID 34993831)
- the compound results in increased membrane lipid catabolic process, in Brain, Cerebral Cortex, Neostriatum (PMID 35773501)
- the compound results in increased reactive gliosis, in Brain, Cerebral Cortex, Neostriatum (PMID 35773501)
- the compound affects triglyceride metabolic process, in Serum (PMID 34993831)
- [the compound affects triglyceride metabolic process] which results in increased abundance of Triglycerides, in Serum (PMID 34993831)

Compound: hexafluoron (MeSH C058039)
